Caption: Retinoic acid signaling pathway for neurogranin expression. Retinoic acid is transported into the cell by CRBP and cellular levels are controlled by CYP26A1 enzyme that degrades RA. RA is processed by a series of dehydrogenase enzymes (ADH, ROLDH, RALDH) into its 9-cis RA form that can interact with RXR-γ. The RXR-γ/9-cis RA complex binds the TRE, along with the T3/TR-β to activate neurogranin expression. Without both ligands (9-cis RA and T3) binding to RXR-γ and TR-β, respectively, neurogranin expression is not initiated (red ‘X’). Tri-iodothryonine, T3; cellular retinol-binding protein, CRBP; CYP26, CYP26A1 enzyme; aldehyde dehydrogenase, ADH; retinol dehydrogenase, ROLDH, retinaldehyde dehydrogenase, RALDH; 9-cis-retinoic acid, 9-cis RA; retinoid-X-receptor-γ, RXR-γ; thyroid hormone nuclear receptor-β, TR-β; Thyroid hormone responsive element, TRE; Neurogranin, Ng.
Paper: Cocaine decreases expression of neurogranin via alterations in thyroid receptor/retinoid X receptor signaling. Jane Kovalevich, et al. J Neurochem. ;121(2):302-313. PMC3549372, F1
Pathway figure: Retinoic acid signaling pathway for neurogranin expression
